YTHDC1 promotes BAT development by stabilizing PPARG (Human)
Organism: Homo sapiens
Type: Gene Ontology causal activity model
Gene products: ARIH2, PPARG, YTHDC1

Activities:
1. molecular sequestering activity, enabled by YTHDC1 [sequence similarity: GO_REF:0000024]
   input: PPARG [GO_REF:0000024]
   occurs in: nucleus [PMID 20167602]
   part of: brown fat cell differentiation [GO_REF:0000024]
   removes input for (-) step 2 (ARIH2 ubiquitin protein ligase activity) [sequence similarity: GO_REF:0000024]
2. ubiquitin protein ligase activity, enabled by ARIH2 [direct assay: PMID 31253590]
   input: PPARG [PMID 40355558]
   occurs in: nucleus [PMID 16118314]
   part of: proteasome-mediated ubiquitin-dependent protein catabolic process [PMID 31253590]
   directly negatively regulates (-) step 3 (PPARG DNA-binding transcription factor activity) [direct assay: PMID 31253590]
3. DNA-binding transcription factor activity, enabled by PPARG [direct assay: PMID 21035761]
   occurs in: nucleus [PMID 16271724]
   part of: brown fat cell differentiation [GO_REF:0000024]